RSL24D1 (ribosomal L24 domain containing 1)
Signalling relations curated in SPIKE. Organism: Homo sapiens.

- Interacts with: DNMT3L (IP) [PMID 16189514]